CMP-2-keto-3-deoxy-D-glycero-D-galacto-nononate (cpd22794) in ModelSEED biochemistry

formula C18H26N3O16P, charge -2, mass 573.0; SMILES Nc1ccn([C@@H]2O[C@H](COP(=O)([O-])O[C@@]3(C(=O)[O-])C[C@H](O)[C@@H](O)[C@H]([C@H](O)[C@H](O)CO)O3)[C@@H](O)[C@H]2O)c(=O)n1; InChIKey SFLGTPJBQWRIMH-ZBOJUINDSA-L

Synonyms: CMP-2-keto-3-deoxy-D-glycero-D-galacto-nononic acid; CMP-3-deoxy-D-glycero-D-galacto-non-2-ulopyranosonate; CMP-3-deoxy-D-glycero-D-galacto-nononate; CMP-3-deoxy-D-glycero-D-galacto-nononic acid; CMP-3-deoxy-D-glycero-D-galacto-nonulosonate; CMP-3-deoxy-D-glycero-D-galacto-nonulosonic acid; CMP-3-deoxy-D-glycero-beta-D-galacto-nononate(2-); CMP-KDN

MetaCyc CPD-10737; ChEBI 90989

Formed in:
- CTP + 2-keto-3-deoxy-D-glycero-D-galacto-nononate => PPi + CMP-2-keto-3-deoxy-D-glycero-D-galacto-nononate (rxn25968, EC 2.7.7.92)
- CTP + 3-deoxy-D-glycero-beta-D-galacto-non-2-ulopyranosonate => PPi + CMP-2-keto-3-deoxy-D-glycero-D-galacto-nononate (rxn52768)